MNXR121418: reaction in the MetaNetX namespace

Reaction: 2 DHK-OH (MNXM11347) + 3 Acceptor (MNXM8975) = actinorhodin (MNXM1371667) + 3 a reduced two electron carrier (MNXM36)
Not balanced or not checked.
Compounds:
- DHK-OH (MNXM11347; chebi:81704), C16H16O7, charge 0, SMILES C[C@H]1O[C@H](CC(=O)O)CC2=C(O)C3=C(O)C=CC(O)=C3C(O)=C21
- Acceptor (MNXM8975; keggC:C00028)
- actinorhodin (MNXM1371667; chebi:2448), C32H26O14, charge 0, SMILES C[C@H]1O[C@H](CC(=O)O)CC2=C1C(=O)C1=C(C2=O)C(O)=CC(C2=C(O)C3=C(C(=O)C4=C(C3=O)[C@@H](C)O[C@H](CC(=O)O)C4)C(O)=C2)=C1O
- a reduced two electron carrier (MNXM36; metacycM:Donor-H2), H4*, charge 0, SMILES [H][*]([H])([H])[H]

The same reaction in each source database:
- MetaCyc RXN-18116: 2 THN + 3 an oxidized electron carrier => actinorhodin + 3 a reduced two electron carrier
- ModelSEED rxn47958: 2 DHK-OH + 3 Acceptor = Actinorhodin + 3 Donor-H2
